ent-copalyl diphosphate synthase
Rhea reaction RHEA:14841

Enzyme classification: EC 5.5.1.13, ent-copalyl diphosphate synthase
Equation: (2E,6E,10E)-geranylgeranyl diphosphate = ent-copalyl diphosphate
Participants:
- (2E,6E,10E)-geranylgeranyl diphosphate [2-trans,6-trans,10-trans-geranylgeranyl diphosphate(3−)]: CHEBI:58756; formula C20H33O7P2, charge -3; SMILES CC(C)=CCC/C(C)=C/CC/C(C)=C/CC/C(C)=C/COP(=O)([O-])OP(=O)([O-])[O-]
- ent-copalyl diphosphate [5β,9α,10α-labda-8(20),13-dien-15-yl diphosphate(3−)]: CHEBI:58553; formula C20H33O7P2, charge -3; SMILES C=C1CC[C@@H]2C(C)(C)CCC[C@@]2(C)[C@@H]1CC/C(C)=C/COP(=O)([O-])OP(=O)([O-])[O-]
Reaction SMILES (left to right): CC(C)=CCC/C(C)=C/CC/C(C)=C/CC/C(C)=C/COP(=O)([O-])OP(=O)([O-])[O-]>>[H][C@]12CCC(=C)[C@@H](CC/C(C)=C/COP(=O)([O-])OP(=O)([O-])[O-])[C@]1(C)CCCC2(C)C
Status: approved, chemically balanced.
Gene Ontology function: GO:0009905 ent-copalyl diphosphate synthase activity
Cross-references: MetaCyc 5.5.1.13-RXN; KEGG R02068

Enzymes curated in Swiss-Prot (20 proteins, 15 organisms):
- Arabidopsis thaliana (Mouse-ear cress): GA1, Ent-copalyl diphosphate synthase, chloroplastic (Q38802; physiological direction left-to-right; experimental; PMID:17457817, PMID:20430888)
- Gibberella fujikuroi (strain CBS 195.34 / IMI 58289 / NRRL A-6831) (Bakanae and foot rot disease fungus) (Fusarium fujikuroi): CPS/KS, Bifunctional ent-kaurene synthase (S0EA85; experimental; PMID:10803977)
- Isodon eriocalyx (Plectranthus eriocalyx): CPS3, Ent-copalyl diphosphate synthase 3 (A0A3G1QTU5; physiological direction left-to-right; experimental; PMID:30496917); CPS2, Ent-copalyl diphosphate synthase 2 (G3E4M4; physiological direction left-to-right; experimental; PMID:22284743); CPS1, Ent-copalyl diphosphate synthase 1 (G3E4M6; physiological direction left-to-right; experimental; PMID:22284743)
- Isodon rubescens (Rabdosia rubescens): CPS4, Ent-copalyl diphosphate synthase 4 (A0A1W6QDJ1; physiological direction left-to-right; experimental; PMID:28381502, PMID:28445526); CPS5, Ent-copalyl diphosphate synthase 5 (A0A1X9ISN9; physiological direction left-to-right; experimental; PMID:28381502, PMID:28445526)
- Oryza sativa subsp. japonica (Rice): CPS1, Ent-copalyl diphosphate synthase 1, chloroplastic (Q6ET36); CPS2, Ent-copalyl diphosphate synthase 2, chloroplastic (Q6Z5I0; physiological direction left-to-right; experimental; PMID:15542489)
- Physcomitrium patens (Spreading-leaved earth moss) (Physcomitrella patens): CPS/KS, Ent-kaurene synthase CPS/KS, chloroplastic (A5A8G0; physiological direction left-to-right; experimental; PMID:17064690)
- Salvia miltiorrhiza (Chinese sage): CPS5, Ent-copalyl diphosphate synthase, chloroplastic (A0A0U3LQ20; physiological direction left-to-right; experimental; PMID:26077765, PMID:26971881)
- Streptomyces sp. (strain KO-3988): ent-cdps, Ent-copalyl diphosphate synthase (Q5KSN5; experimental; PMID:17148547)
- Zea mays (Maize): CPPS2, Ent-copalyl diphosphate synthase 2, chloroplastic (A0A1D6K6U5; physiological direction left-to-right; experimental; PMID:16307364, PMID:29475898); AN1, Ent-copalyl diphosphate synthase AN1, chloroplastic (Q41771; experimental; PMID:16307364)
- Aspergillus nidulans (strain FGSC A4 / ATCC 38163 / CBS 112.46 / NRRL 194 / M139) (Emericella nidulans): pbcA, Pimaradiene synthase pbcA (A0A1U8QHE3; physiological direction left-to-right; curator inference; PMID:27098256)
- Fusarium fujikuroi (Bakanae and foot rot disease fungus) (Gibberella fujikuroi): cps, Ent-kaur-16-ene synthase (Q9UVY5)
- Isodon japonicus (Scutellaria japonica): CPS1, Ent-copalyl diphosphate synthase 1 (A0A5P8DI15; physiological direction left-to-right; by similarity)
- Oryza sativa subsp. indica (Rice): CPS2, Ent-copalyl diphosphate synthase 2 (Q5MQ85)
- Phaeosphaeria sp. (strain L487): Ent-kaur-16-ene synthase (O13284)
- Pisum sativum (Garden pea) (Lathyrus oleraceus): Ent-copalyl diphosphate synthase, chloroplastic (O04408)

Literature: PMID:20430888, PMID:7994182, PMID:29315936, PMID:10803977, PMID:17148547, PMID:15542489, PMID:9268298, PMID:17457817
